Equation: NAD(+) + ATP = ADP + NADP(+) + H(+)
Left side:
- NAD(+) [NAD(1−)]: CHEBI:57540; formula C21H26N7O14P2, charge -1; SMILES NC(=O)c1ccc[n+]([C@@H]2O[C@H](COP(=O)([O-])OP(=O)([O-])OC[C@H]3O[C@@H](n4cnc5c(N)ncnc54)[C@H](O)[C@@H]3O)[C@@H](O)[C@H]2O)c1
- ATP [ATP(4−)]: CHEBI:30616; formula C10H12N5O13P3, charge -4; SMILES Nc1ncnc2c1ncn2[C@@H]1O[C@H](COP(=O)([O-])OP(=O)([O-])OP(=O)([O-])[O-])[C@@H](O)[C@H]1O
Right side:
- ADP [ADP(3−)]: CHEBI:456216; formula C10H12N5O10P2, charge -3; SMILES Nc1ncnc2c1ncn2[C@@H]1O[C@H](COP(=O)([O-])OP(=O)([O-])[O-])[C@@H](O)[C@H]1O
- NADP(+) [NADP(3−)]: CHEBI:58349; formula C21H25N7O17P3, charge -3; SMILES NC(=O)c1ccc[n+]([C@@H]2O[C@H](COP(=O)([O-])OP(=O)([O-])OC[C@H]3O[C@@H](n4cnc5c(N)ncnc54)[C@H](OP(=O)([O-])[O-])[C@@H]3O)[C@@H](O)[C@H]2O)c1
- H(+) [hydron]: CHEBI:15378; formula H, charge 1; SMILES [H+]
Reaction SMILES (left to right): NC(=O)C1=CC=C[N+]([C@@H]2O[C@H](COP(=O)([O-])OP(=O)([O-])OC[C@H]3O[C@@H](N4C=NC5=C4N=CN=C5N)[C@H](O)[C@@H]3O)[C@@H](O)[C@H]2O)=C1.NC1=NC=NC2=C1N=CN2[C@@H]1O[C@H](COP(=O)([O-])OP(=O)([O-])OP(=O)([O-])[O-])[C@@H](O)[C@H]1O>>NC1=NC=NC2=C1N=CN2[C@@H]1O[C@H](COP(=O)([O-])OP(=O)([O-])[O-])[C@@H](O)[C@H]1O.NC(=O)C1=CC=C[N+]([C@@H]2O[C@H](COP(=O)([O-])OP(=O)([O-])OC[C@H]3O[C@@H](N4C=NC5=C4N=CN=C5N)[C@H](OP(=O)([O-])[O-])[C@@H]3O)[C@@H](O)[C@H]2O)=C1.[H+]
Status: approved, chemically balanced.

- Marinobacter nauticus (strain ATCC 700491 / DSM 11845 / VT8) (Marinobacter aquaeolei): nadK (A1U2D4; by sequence model)
- Marinomonas sp. (strain MWYL1): nadK (A6VXA6; by sequence model)
- Mesorhizobium japonicum (strain LMG 29417 / CECT 9101 / MAFF 303099) (Mesorhizobium loti (strain MAFF 303099)): nadK (Q98NA6; by sequence model)
- Methanococcus maripaludis (strain DSM 14266 / JCM 13030 / NBRC 101832 / S2 / LL): MMP1489 (Q6LX63; physiological direction left-to-right; by sequence model)
- Methanocorpusculum labreanum (strain ATCC 43576 / DSM 4855 / Z): nadK (A2SQJ8; by sequence model)
- Methanoculleus marisnigri (strain ATCC 35101 / DSM 1498 / JR1): nadK (A3CU51; by sequence model)
- Methanopyrus kandleri (strain AV19 / DSM 6324 / JCM 9639 / NBRC 100938): nadK (Q8TXD2; by sequence model)
- Methanoregula boonei (strain DSM 21154 / JCM 14090 / 6A8): nadK (A7I809; by sequence model)
- Methanosarcina acetivorans (strain ATCC 35395 / DSM 2834 / JCM 12185 / C2A): nadK (Q8TKQ5; by sequence model)
- Methanosarcina barkeri (strain Fusaro / DSM 804): nadK (Q46AH3; by sequence model)
- Methanosarcina mazei (strain ATCC BAA-159 / DSM 3647 / Goe1 / Go1 / JCM 11833 / OCM 88) (Methanosarcina frisia): nadK (Q8PTD1; by sequence model)
- Methanosphaera stadtmanae (strain ATCC 43021 / DSM 3091 / JCM 11832 / MCB-3): nadK (Q2NEP6; by sequence model)
- Methanosphaerula palustris (strain ATCC BAA-1556 / DSM 19958 / E1-9c): nadK (B8GEC2; by sequence model)
- Methanospirillum hungatei JF-1 (strain ATCC 27890 / DSM 864 / NBRC 100397 / JF-1): nadK (Q2FQ95; by sequence model)
- Methanothermobacter thermautotrophicus (strain ATCC 29096 / DSM 1053 / JCM 10044 / NBRC 100330 / Delta H) (Methanobacterium thermoautotrophicum): nadK (O26958; by sequence model)
- Methylibium petroleiphilum (strain ATCC BAA-1232 / LMG 22953 / PM1): nadK (A2SL48; by sequence model)
- Methylococcus capsulatus (strain ATCC 33009 / NCIMB 11132 / Bath): nadK (Q607A2; by sequence model)
- Moorella thermoacetica (strain ATCC 39073 / JCM 9320): nadK (Q2RIC1; by sequence model)
- Mus musculus (Mouse): Nadk (P58058); Nadk2 (Q8C5H8)
- Mycobacterium bovis (strain ATCC BAA-935 / AF2122/97): nadK (P0A5S7; by sequence model)
- Mycobacterium leprae (strain Br4923): nadK (B8ZRH2; by sequence model)
- Mycobacterium leprae (strain TN): nadK (Q49897; by sequence model)
- Mycobacterium tuberculosis (strain CDC 1551 / Oshkosh): nadK (P9WHV6; by sequence model)
- Mycolicibacterium paratuberculosis (strain ATCC BAA-968 / K-10) (Mycobacterium paratuberculosis): nadK (Q740E9; by sequence model)
- Mycoplasmoides gallisepticum (strain R(low / passage 15 / clone 2)) (Mycoplasma gallisepticum): nadK (Q7NAU0; by sequence model)
- Mycoplasmoides genitalium (strain ATCC 33530 / DSM 19775 / NCTC 10195 / G37) (Mycoplasma genitalium): nadK (P47374; by sequence model)
- Mycoplasmoides pneumoniae (strain ATCC 29342 / M129 / Subtype 1) (Mycoplasma pneumoniae): nadK (P75508; by sequence model)
- Natranaerobius thermophilus (strain ATCC BAA-1301 / DSM 18059 / JW/NM-WN-LF): nadK (B2A524; by sequence model)
- Natronomonas pharaonis (strain ATCC 35678 / DSM 2160 / CIP 103997 / JCM 8858 / NBRC 14720 / NCIMB 2260 / Gabara) (Halobacterium pharaonis): nadK (Q3IR96; by sequence model)
- Neisseria gonorrhoeae (strain ATCC 700825 / FA 1090): nadK (Q5F9K3; by sequence model)
- Neisseria gonorrhoeae (strain NCCP11945): nadK (B4RK90; by sequence model)
- Neisseria meningitidis serogroup A / serotype 4A (strain DSM 15465 / Z2491): nadK (P65772; by sequence model)
- Neisseria meningitidis serogroup B (strain ATCC BAA-335 / MC58): nadK (P65773; by sequence model)
- Neisseria meningitidis serogroup C (strain 053442): nadK (A9M3N9; by sequence model)
- Neisseria meningitidis serogroup C / serotype 2a (strain ATCC 700532 / DSM 15464 / FAM18): nadK (A1KT64; by sequence model)
- Nitratidesulfovibrio vulgaris (strain ATCC 29579 / DSM 644 / CCUG 34227 / NCIMB 8303 / VKM B-1760 / Hildenborough) (Desulfovibrio vulgaris): nadK (Q72AV2; by sequence model)
- Nitratidesulfovibrio vulgaris (strain DP4) (Desulfovibrio vulgaris): nadK (A1VCX9; by sequence model)
- Nitratidesulfovibrio vulgaris (strain DSM 19637 / Miyazaki F) (Desulfovibrio vulgaris): nadK (B8DKV9; by sequence model)
- Nitrosococcus oceani (strain ATCC 19707 / BCRC 17464 / JCM 30415 / NCIMB 11848 / C-107): nadK (Q3JBV4; by sequence model)
- Nitrosomonas europaea (strain ATCC 19718 / CIP 103999 / KCTC 2705 / NBRC 14298): nadK (Q82UK6; by sequence model)
- Nitrosomonas eutropha (strain DSM 101675 / C91 / Nm57): nadK (Q0AHZ4; by sequence model)
- Nitrosospira multiformis (strain ATCC 25196 / NCIMB 11849 / C 71): nadK (Q2Y6B0; by sequence model)
- Nocardia farcinica (strain IFM 10152): nadK (Q5YY98; by sequence model)
- Nostoc sp. (strain PCC 7120 / SAG 25.82 / UTEX 2576): nadK2 (Q8YN19; by sequence model); nadK1 (Q8Z074; by sequence model)
- Oceanobacillus iheyensis (strain DSM 14371 / CIP 107618 / JCM 11309 / KCTC 3954 / HTE831): nadK2 (Q8EPB4; by sequence model); nadK1 (Q8ERS9; by sequence model)
- Oleidesulfovibrio alaskensis (strain ATCC BAA-1058 / DSM 17464 / G20) (Desulfovibrio alaskensis): nadK (Q30Y32; by sequence model)
- Oryza sativa subsp. japonica (Rice): Os11g0191400 (Q53NI2); Os01g0957000 (Q5JK52); Os05g0388400 (Q60E60)
- Paraburkholderia phymatum (strain DSM 17167 / CIP 108236 / LMG 21445 / STM815) (Burkholderia phymatum): nadK (B2JGE9; by sequence model)
- Paraburkholderia phytofirmans (strain DSM 17436 / LMG 22146 / PsJN) (Burkholderia phytofirmans): nadK (B2SXB6; by sequence model)
- Paraburkholderia xenovorans (strain LB400): nadK (Q145F7; by sequence model)
- Paracidovorax citrulli (strain AAC00-1) (Acidovorax citrulli): nadK (A1TT64; by sequence model)
- Paramagnetospirillum magneticum (strain ATCC 700264 / AMB-1) (Magnetospirillum magneticum): nadK (Q2WB09; by sequence model)
- Parasynechococcus marenigrum (strain WH8102): nadK1 (Q7U406; by sequence model); nadK2 (Q7U5U5; by sequence model)
- Parvibaculum lavamentivorans (strain DS-1 / DSM 13023 / NCIMB 13966): nadK (A7HWM6; by sequence model)
- Pasteurella multocida (strain Pm70): nadK (Q9CNU2; by sequence model)
- Pectobacterium atrosepticum (strain SCRI 1043 / ATCC BAA-672) (Erwinia carotovora subsp. atroseptica): nadK (Q6D8Y0; by sequence model)
- Pediococcus pentosaceus (strain ATCC 25745 / CCUG 21536 / LMG 10740 / 183-1w): nadK (Q03EW6; by sequence model)
- Pelodictyon phaeoclathratiforme (strain DSM 5477 / BU-1): nadK (B4SGW9; by sequence model)
- Pelotomaculum thermopropionicum (strain DSM 13744 / JCM 10971 / SI): nadK (A5D2Z8; by sequence model)
- Petrotoga mobilis (strain DSM 10674 / SJ95): nadK (A9BHU3; by sequence model)
- Photobacterium profundum (strain SS9): nadK (Q6LUA9; by sequence model)
- Photorhabdus laumondii subsp. laumondii (strain DSM 15139 / CIP 105565 / TT01) (Photorhabdus luminescens subsp. laumondii): nadK (Q7N1U6; by sequence model)
- Picrophilus torridus (strain ATCC 700027 / DSM 9790 / JCM 10055 / NBRC 100828 / KAW 2/3): nadK (Q6L2M4; by sequence model)
- Polaromonas naphthalenivorans (strain CJ2): nadK (A1VKP7; by sequence model)
- Polaromonas sp. (strain JS666 / ATCC BAA-500): nadK (Q12DZ0; by sequence model)
- Porphyromonas gingivalis (strain ATCC 33277 / DSM 20709 / CIP 103683 / JCM 12257 / NCTC 11834 / 2561): nadK (B2RIJ4; by sequence model)
- Porphyromonas gingivalis (strain ATCC BAA-308 / W83): nadK (Q51841; by sequence model)
- Prochlorococcus marinus (strain MIT 9312): nadK2 (Q319M2; by sequence model); nadK1 (Q31D25; by sequence model)
- Prochlorococcus marinus (strain MIT 9313): nadK1 (Q7V4D8; by sequence model); nadK2 (Q7V8H9; by sequence model)
- Prochlorococcus marinus (strain NATL2A): nadK1 (Q46HL7; by sequence model); nadK2 (Q46JK2; by sequence model)
- Prochlorococcus marinus (strain SARG / CCMP1375 / SS120): nadK2 (Q7VAW0; by sequence model); nadK1 (Q7VE34; by sequence model)
- Prochlorococcus marinus subsp. pastoris (strain CCMP1986 / NIES-2087 / MED4): nadK2 (Q7V0I8; by sequence model); nadK1 (Q7V3C2; by sequence model)
- Prosthecochloris aestuarii (strain DSM 271 / SK 413): nadK (B4S665; by sequence model)
- Protochlamydia amoebophila (strain UWE25): nadK (Q6MDK7; by sequence model)
- Pseudoalteromonas translucida (strain TAC 125): nadK (Q3IKR4; by sequence model)
- Pseudomonas aeruginosa (strain ATCC 15692 / DSM 22644 / CIP 104116 / JCM 14847 / LMG 12228 / 1C / PRS 101 / PAO1): nadK (Q9HZC0; by sequence model)
- Pseudomonas aeruginosa (strain LESB58): nadK (B7UUY3; by sequence model)
- Pseudomonas aeruginosa (strain UCBPP-PA14): nadK (Q02PQ1; by sequence model)
- Pseudomonas entomophila (strain DSM 28517 / CCUG 61470 / CECT 7985 / L48): nadK (Q1ICQ6; by sequence model)
- Pseudomonas fluorescens (strain ATCC BAA-477 / NRRL B-23932 / Pf-5): nadK (Q4KBJ2; by sequence model)
- Pseudomonas fluorescens (strain Pf0-1): nadK (Q3KE68; by sequence model)
- Pseudomonas fluorescens (strain SBW25): nadK (C3K9T0; by sequence model)
- Pseudomonas paraeruginosa (strain DSM 24068 / PA7) (Pseudomonas aeruginosa (strain PA7)): nadK (A6V2Y8; by sequence model)
- Pseudomonas putida (strain ATCC 47054 / DSM 6125 / CFBP 8728 / NCIMB 11950 / KT2440): nadK (Q88LC3; by sequence model)
- Pseudomonas putida (strain ATCC 700007 / DSM 6899 / JCM 31910 / BCRC 17059 / LMG 24140 / F1): nadK (A5W6U4; by sequence model)
- Pseudomonas putida (strain GB-1): nadK (B0KFA9; by sequence model)
- Pseudomonas putida (strain W619): nadK (B1J554; by sequence model)
- Pseudomonas savastanoi pv. phaseolicola (strain 1448A / Race 6) (Pseudomonas syringae pv. phaseolicola (strain 1448A / Race 6)): nadK (Q48FT7; by sequence model)
- Pseudomonas syringae pv. syringae (strain B728a): nadK (Q4ZVT9; by sequence model)
- Pseudomonas syringae pv. tomato (strain ATCC BAA-871 / DC3000): nadK (Q87YK2; by sequence model)
- Psychrobacter arcticus (strain DSM 17307 / VKM B-2377 / 273-4): nadK (Q4FRP5; by sequence model)
- Pyrococcus abyssi (strain GE5 / Orsay): nadK (Q9V081; by sequence model)
- Pyrococcus furiosus (strain ATCC 43587 / DSM 3638 / JCM 8422 / Vc1): nadK (Q8U1V2; by sequence model)
- Ralstonia nicotianae (strain ATCC BAA-1114 / GMI1000) (Ralstonia solanacearum): nadK (Q8XW25; by sequence model)
- Rattus norvegicus (Rat): Nadk2 (Q1HCL7)
- Rhizobium meliloti (strain 1021) (Ensifer meliloti) (Sinorhizobium meliloti): nadK (Q92QJ0; by sequence model)
- Rhizorhabdus wittichii (strain DSM 6014 / CCUG 31198 / JCM 15750 / NBRC 105917 / EY 4224 / RW1) (Sphingomonas wittichii): nadK (A5V6G8; by sequence model)
- Rhodococcus erythropolis (strain PR4 / NBRC 100887): nadK (C1A039; by sequence model)
- Rhodococcus jostii (strain RHA1): nadK (Q0SI70; by sequence model)
- Rhodococcus opacus (strain B4): nadK (C1ASY3; by sequence model)
- Rhodopirellula baltica (strain DSM 10527 / NCIMB 13988 / SH1): nadK (Q7UWB8; by sequence model)
- Rickettsia africae (strain ESF-5): nadK (C3PNH0; by sequence model)
- Rickettsia akari (strain Hartford): nadK (A8GNH0; by sequence model)
- Rickettsia bellii (strain OSU 85-389): nadK (A8GUT7; by sequence model)
- Rickettsia canadensis (strain McKiel): nadK (A8EYX8; by sequence model)
- Rickettsia conorii (strain ATCC VR-613 / Malish 7): nadK (Q92I08; by sequence model)
- Rickettsia felis (strain ATCC VR-1525 / URRWXCal2) (Rickettsia azadi): nadK (Q4ULP7; by sequence model)
- Rickettsia peacockii (strain Rustic): nadK (C4K0J2; by sequence model)
- Rickettsia prowazekii (strain Madrid E): nadK (Q9ZDA2; by sequence model)
- Rickettsia rickettsii (strain Iowa): nadK (B0BXL4; by sequence model)
- Rickettsia rickettsii (strain Sheila Smith): nadK (A8GS48; by sequence model)
- Rickettsia typhi (strain ATCC VR-144 / Wilmington): nadK (Q68WT8; by sequence model)
- Ruminiclostridium cellulolyticum (strain ATCC 35319 / DSM 5812 / JCM 6584 / H10) (Clostridium cellulolyticum): nadK (B8I3A3; by sequence model)
- Saccharolobus islandicus (strain L.S.2.15 / Lassen #1) (Sulfolobus islandicus): nadK (C3MJB1; by sequence model)
- Saccharolobus islandicus (strain M.14.25 / Kamchatka #1) (Sulfolobus islandicus): nadK (C3MTP3; by sequence model)
- Saccharolobus islandicus (strain M.16.27) (Sulfolobus islandicus): nadK (C3MZX9; by sequence model)
- Saccharolobus islandicus (strain M.16.4 / Kamchatka #3) (Sulfolobus islandicus): nadK (C4KJF1; by sequence model)
- Saccharolobus islandicus (strain Y.G.57.14 / Yellowstone #1) (Sulfolobus islandicus): nadK (C3N7W1; by sequence model)
- Saccharolobus islandicus (strain Y.N.15.51 / Yellowstone #2) (Sulfolobus islandicus): nadK (C3NJ67; by sequence model)
- Saccharolobus solfataricus (strain ATCC 35092 / DSM 1617 / JCM 11322 / P2) (Sulfolobus solfataricus): nadK (Q97WJ8; by sequence model)
- Saccharophagus degradans (strain 2-40 / ATCC 43961 / DSM 17024): nadK (Q21JY6; by sequence model)
- Salmonella agona (strain SL483): nadK (B5F295; by sequence model)
- Salmonella choleraesuis (strain SC-B67): nadK (Q57L24; by sequence model)
- Salmonella dublin (strain CT_02021853): nadK (B5FS14; by sequence model)
- Salmonella enteritidis PT4 (strain P125109): nadK (B5QUH0; by sequence model)
- Salmonella gallinarum (strain 287/91 / NCTC 13346): nadK (B5RD91; by sequence model)
- Salmonella heidelberg (strain SL476): nadK (B4TE58; by sequence model)
- Salmonella newport (strain SL254): nadK (B4T2C0; by sequence model)
- Salmonella paratyphi A (strain AKU_12601): nadK (B5BEA1; by sequence model)
- Salmonella paratyphi A (strain ATCC 9150 / SARB42): nadK (Q5PFG7; by sequence model)
- Salmonella schwarzengrund (strain CVM19633): nadK (B4TS62; by sequence model)
- Salmonella typhi: nadK (P65775; by sequence model)
- Serratia proteamaculans (strain 568): nadK (A8GI41; by sequence model)
- Shewanella baltica (strain OS155 / ATCC BAA-1091): nadK (A3D2B0; by sequence model)
- Shewanella baltica (strain OS185): nadK (A6WL02; by sequence model)
- Shewanella baltica (strain OS195): nadK (A9KTL1; by sequence model)
- Shewanella denitrificans (strain OS217 / ATCC BAA-1090 / DSM 15013): nadK (Q12L24; by sequence model)
- Shewanella frigidimarina (strain NCIMB 400): nadK (Q07ZD2; by sequence model)
- Shewanella halifaxensis (strain HAW-EB4): nadK (B0TQ38; by sequence model)
- Shewanella loihica (strain ATCC BAA-1088 / PV-4): nadK (A3QGP1; by sequence model)
- Shewanella oneidensis (strain ATCC 700550 / JCM 31522 / CIP 106686 / LMG 19005 / NCIMB 14063 / MR-1): nadK (Q8EGS1; by sequence model)
- Shewanella piezotolerans (strain WP3 / JCM 13877): nadK (B8CS28; by sequence model)
- Shewanella putrefaciens (strain CN-32 / ATCC BAA-453): nadK (A4Y4W8; by sequence model)
- Shewanella sp. (strain ANA-3): nadK (A0KZB1; by sequence model)
- Shewanella sp. (strain MR-4): nadK (Q0HGL3; by sequence model)
- Shewanella sp. (strain MR-7): nadK (Q0HSW4; by sequence model)
- Shewanella sp. (strain W3-18-1): nadK (A1RLV5; by sequence model)
- Shewanella woodyi (strain ATCC 51908 / MS32): nadK (B1KQZ0; by sequence model)
- Shigella boydii serotype 18 (strain CDC 3083-94 / BS512): nadK (B2TYN7; by sequence model)
- Shigella boydii serotype 4 (strain Sb227): nadK (Q31XD1; by sequence model)
- Shigella dysenteriae serotype 1 (strain Sd197): nadK (Q32CX4; by sequence model)
- Shigella flexneri: nadK (P0A7B4; by sequence model)
- Shigella flexneri serotype 5b (strain 8401): nadK (Q0T182; by sequence model)
- Shigella sonnei (strain Ss046): nadK (Q3YYM4; by sequence model)
- Shouchella clausii (strain KSM-K16) (Alkalihalobacillus clausii): nadK (Q5WF06; by sequence model)
- Sodalis glossinidius (strain morsitans): nadK (Q2NS01; by sequence model)
- Solibacter usitatus (strain Ellin6076): nadK (Q02A16; by sequence model)
- Staphylococcus aureus (strain COL): nadK (Q5HH78; by sequence model)
- Staphylococcus aureus (strain JH1): nadK (A6U0B2; by sequence model)
- Staphylococcus aureus (strain JH9): nadK (A5IRI3; by sequence model)
- Staphylococcus aureus (strain MRSA252): nadK (Q6GI79; by sequence model)
- Staphylococcus aureus (strain MSSA476): nadK (Q6GAS0; by sequence model)
- Staphylococcus aureus (strain MW2): nadK (P65778; by sequence model)
- Staphylococcus aureus (strain Mu3 / ATCC 700698): nadK (A7X0N2; by sequence model)
- Staphylococcus aureus (strain Mu50 / ATCC 700699): nadK (P65776; by sequence model)
- Staphylococcus aureus (strain N315): nadK (P65777; by sequence model)
- Staphylococcus aureus (strain NCTC 8325 / PS 47): nadK (Q2G1Z9; by sequence model)
- Staphylococcus aureus (strain Newman): nadK (A6QFL7; by sequence model)
- Staphylococcus aureus (strain USA300 / TCH1516): nadK (A8Z0B0; by sequence model)
- Staphylococcus aureus (strain USA300): nadK (Q2FI70; by sequence model)
- Staphylococcus aureus (strain bovine RF122 / ET3-1): nadK (Q2YWX6; by sequence model)
- Staphylococcus carnosus (strain TM300): nadK (B9DIP5; by sequence model)
- Staphylococcus epidermidis (strain ATCC 12228 / FDA PCI 1200): nadK (Q8CT62; by sequence model)
- Staphylococcus epidermidis (strain ATCC 35984 / DSM 28319 / BCRC 17069 / CCUG 31568 / BM 3577 / RP62A): nadK (Q5HQG2; by sequence model)
- Staphylococcus haemolyticus (strain JCSC1435): nadK (Q4L515; by sequence model)
- Staphylococcus saprophyticus subsp. saprophyticus (strain ATCC 15305 / DSM 20229 / NCIMB 8711 / NCTC 7292 / S-41): nadK (Q49WD6; by sequence model)
- Streptococcus agalactiae serotype III (strain NEM316): nadK (Q8E571; by sequence model)
- Streptococcus agalactiae serotype Ia (strain ATCC 27591 / A909 / CDC SS700): nadK (Q3K103; by sequence model)
- Streptococcus agalactiae serotype V (strain ATCC BAA-611 / 2603 V/R): nadK (Q8DZK7; by sequence model)
- Streptococcus gordonii (strain Challis / ATCC 35105 / BCRC 15272 / CH1 / DL1 / V288): nadK (A8AXJ8; by sequence model)
- Streptococcus mutans serotype c (strain ATCC 700610 / UA159): nadK (Q8DU98; by sequence model)
- Streptococcus pneumoniae (strain 70585): nadK (C1C794; by sequence model)
- Streptococcus pneumoniae (strain ATCC 700669 / Spain 23F-1): nadK (B8ZPU4; by sequence model)
- Streptococcus pneumoniae (strain ATCC BAA-255 / R6): nadK (P65780; by sequence model)
- Streptococcus pneumoniae (strain Hungary19A-6): nadK (B1IBN7; by sequence model)
- Streptococcus pneumoniae (strain JJA): nadK (C1CE84; by sequence model)
- Streptococcus pneumoniae (strain P1031): nadK (C1CKG4; by sequence model)
- Streptococcus pneumoniae (strain Taiwan19F-14): nadK (C1CRK0; by sequence model)
- Streptococcus pneumoniae serotype 19F (strain G54): nadK (B5E4L2; by sequence model)
- Streptococcus pneumoniae serotype 2 (strain D39 / NCTC 7466): nadK (Q04KI9; by sequence model)
- Streptococcus pneumoniae serotype 4 (strain ATCC BAA-334 / TIGR4): nadK (P65779; by sequence model)
- Streptococcus pyogenes serotype M1: nadK (P65781; by sequence model)
- Streptococcus pyogenes serotype M12 (strain MGAS2096): nadK (Q1JBT2; by sequence model)
- Streptococcus pyogenes serotype M12 (strain MGAS9429): nadK (Q1JLR5; by sequence model)
- Streptococcus pyogenes serotype M18 (strain MGAS8232): nadK (P65783; by sequence model)
- Streptococcus pyogenes serotype M2 (strain MGAS10270): nadK (Q1JGW5; by sequence model)
- Streptococcus pyogenes serotype M28 (strain MGAS6180): nadK (Q48TM3; by sequence model)
- Streptococcus pyogenes serotype M3 (strain ATCC BAA-595 / MGAS315): nadK (P0DD16; by sequence model)
- Streptococcus pyogenes serotype M3 (strain SSI-1): nadK (P0DD17; by sequence model)
- Streptococcus pyogenes serotype M4 (strain MGAS10750): nadK (Q1J6N4; by sequence model)
- Streptococcus pyogenes serotype M6 (strain ATCC BAA-946 / MGAS10394): nadK (Q5XC82; by sequence model)
- Streptococcus thermophilus (strain ATCC BAA-250 / LMG 18311): nadK (Q5M3G7; by sequence model)
- Streptococcus thermophilus (strain CNRZ 1066): nadK (Q5LYV4; by sequence model)
- Streptomyces avermitilis (strain ATCC 31267 / DSM 46492 / JCM 5070 / NBRC 14893 / NCIMB 12804 / NRRL 8165 / MA-4680): nadK2 (Q829B4; by sequence model); nadK1 (Q82P98; by sequence model)
- Streptomyces coelicolor (strain ATCC BAA-471 / A3(2) / M145): nadK1 (Q9RJS6; by sequence model); nadK2 (Q9S219; by sequence model)
- Sulfurimonas denitrificans (strain ATCC 33889 / DSM 1251) (Thiomicrospira denitrificans (strain ATCC 33889 / DSM 1251)): nadK (Q30RL8; by sequence model)
- Sulfurisphaera tokodaii (strain DSM 16993 / JCM 10545 / NBRC 100140 / 7) (Sulfolobus tokodaii): nadK (Q96YN6; by sequence model)
- Symbiobacterium thermophilum (strain DSM 24528 / JCM 14929 / IAM 14863 / T): nadK (Q67NC1; by sequence model)
- Synechococcus sp. (strain ATCC 27144 / PCC 6301 / SAUG 1402/1) (Anacystis nidulans): nadK1 (Q5MZV1; by sequence model); nadK2 (Q5N133; by sequence model)
- Synechocystis sp. (strain ATCC 27184 / PCC 6803 / Kazusa): nadK1 (P73955; curator inference; PMID:22056937, PMID:27657983); nadK2 (P74430; curator inference; PMID:22056937, PMID:27657983, PMID:33560438)
- Syntrophobacter fumaroxidans (strain DSM 10017 / MPOB): nadK (A0LG64; by sequence model)
- Syntrophomonas wolfei subsp. wolfei (strain DSM 2245B / Goettingen): nadK (Q0AZE0; by sequence model)
- Syntrophotalea carbinolica (strain DSM 2380 / NBRC 103641 / GraBd1) (Pelobacter carbinolicus): nadK (Q3A241; by sequence model)
- Teredinibacter turnerae (strain ATCC 39867 / T7901): nadK (C5BL09; by sequence model)
- Thermoanaerobacter pseudethanolicus (strain ATCC 33223 / 39E) (Clostridium thermohydrosulfuricum): nadK (B0K9E7; by sequence model)
- Thermoanaerobacter sp. (strain X514): nadK (B0K0V4; by sequence model)
- Thermobifida fusca (strain YX): nadK (Q47NA3; by sequence model)
- Thermococcus gammatolerans (strain DSM 15229 / JCM 11827 / EJ3): nadK (C5A3H8; by sequence model)
- Thermococcus kodakarensis (strain ATCC BAA-918 / JCM 12380 / KOD1) (Pyrococcus kodakaraensis (strain KOD1)): nadK (Q5JEW5; by sequence model)
- Thermococcus onnurineus (strain NA1): nadK (B6YUD7; by sequence model)
- Thermococcus sibiricus (strain DSM 12597 / MM 739): nadK (C6A5J6; by sequence model)
- Thermomicrobium roseum (strain ATCC 27502 / DSM 5159 / P-2): nadK (B9KXL1; by sequence model)
- Thermoplasma acidophilum (strain ATCC 25905 / DSM 1728 / JCM 9062 / NBRC 15155 / AMRC-C165): nadK (Q9HKH7; by sequence model)
- Thermoplasma volcanium (strain ATCC 51530 / DSM 4299 / JCM 9571 / NBRC 15438 / GSS1): nadK (Q979U7; by sequence model)
- Thermosipho africanus (strain TCF52B): nadK (B7IE73; by sequence model)
- Thermosipho melanesiensis (strain DSM 12029 / CIP 104789 / BI429): nadK (A6LN85; by sequence model)
- Thermosynechococcus vestitus (strain NIES-2133 / IAM M-273 / BP-1): nadK2 (Q8DKK1; by sequence model); nadK1 (Q8RR32; by sequence model)
- Thermotoga maritima (strain ATCC 43589 / DSM 3109 / JCM 10099 / NBRC 100826 / MSB8): NADK (Q9X255; by sequence model)
- Thermotoga neapolitana (strain ATCC 49049 / DSM 4359 / NBRC 107923 / NS-E): nadK (B9K824; by sequence model)
- Thermotoga petrophila (strain ATCC BAA-488 / DSM 13995 / JCM 10881 / RKU-1): nadK (A5ILH3; by sequence model)
- Thermotoga sp. (strain RQ2): nadK (B1LAU0; by sequence model)
- Thiobacillus denitrificans (strain ATCC 25259 / T1): nadK (Q3SHA5; by sequence model)
- Tolumonas auensis (strain DSM 9187 / NBRC 110442 / TA 4): nadK (C4L8Y7; by sequence model)
- Treponema denticola (strain ATCC 35405 / DSM 14222 / CIP 103919 / JCM 8153 / KCTC 15104): nadK (Q73MB8; by sequence model)
- Treponema pallidum (strain DSM 117211 / Nichols): nadK (O83455; by sequence model)
- Treponema pallidum subsp. pallidum (strain SS14): nadK (B2S337; by sequence model)
- Trichlorobacter lovleyi (strain ATCC BAA-1151 / DSM 17278 / SZ) (Geobacter lovleyi): nadK (B3E6Y9; by sequence model)
- Trichormus variabilis (strain ATCC 29413 / PCC 7937) (Anabaena variabilis): nadK1 (Q3M9K5; by sequence model); nadK2 (Q3MBU3; by sequence model)
- Tropheryma whipplei (strain TW08/27) (Whipple's bacillus): nadK (Q83IC3; by sequence model)
- Tropheryma whipplei (strain Twist) (Whipple's bacillus): nadK (Q83GX6; by sequence model)
- Ureaplasma parvum serovar 3 (strain ATCC 700970): nadK (Q9PQW6; by sequence model)
- Variovorax paradoxus (strain S110): nadK (C5CYY6; by sequence model)
- Verminephrobacter eiseniae (strain EF01-2): nadK (A1WGS0; by sequence model)
- Vibrio atlanticus (strain LGP32) (Vibrio splendidus (strain Mel32)): nadK (B7VJW6; by sequence model)
- Vibrio campbellii (strain ATCC BAA-1116): nadK (A7MWW3; by sequence model)
- Vibrio cholerae serotype O1 (strain ATCC 39315 / El Tor Inaba N16961): nadK (Q9KTP8; by sequence model)
- Vibrio cholerae serotype O1 (strain ATCC 39541 / Classical Ogawa 395 / O395): nadK (A5F368; by sequence model)
- Vibrio cholerae serotype O1 (strain M66-2): nadK (C3LTA3; by sequence model)
- Vibrio parahaemolyticus serotype O3:K6 (strain RIMD 2210633): nadK (Q87RX6; by sequence model)
- Vibrio vulnificus (strain CMCP6): nadK (Q8DF58; by sequence model)
- Vibrio vulnificus (strain YJ016): nadK (Q7MN93; by sequence model)
- Wigglesworthia glossinidia brevipalpis: nadK (Q8D391; by sequence model)
- Wolinella succinogenes (strain ATCC 29543 / DSM 1740 / CCUG 13145 / JCM 31913 / LMG 7466 / NCTC 11488 / FDC 602W) (Vibrio succinogenes): nadK (Q7MR67; by sequence model)
- Xanthomonas campestris pv. campestris (strain 8004): nadK (Q4UT86; by sequence model)
- Xanthomonas campestris pv. campestris (strain ATCC 33913 / DSM 3586 / NCPPB 528 / LMG 568 / P 25): nadK (Q8PAD9; by sequence model)
- Xanthomonas citri pv. citri (strain 306): nadK (Q8PM39; by sequence model)
- Xanthomonas euvesicatoria pv. vesicatoria (strain 85-10) (Xanthomonas campestris pv. vesicatoria): nadK (Q3BV46; by sequence model)
- Xanthomonas oryzae pv. oryzae (strain MAFF 311018): nadK (Q2P310; by sequence model)
- Xenopus tropicalis (Western clawed frog) (Silurana tropicalis): nadk2 (Q08CZ6)
- Xylella fastidiosa (strain 9a5c): nadK (Q9PBQ0; by sequence model)
- Xylella fastidiosa (strain Temecula1 / ATCC 700964): nadK (Q87DA0; by sequence model)
- Yersinia pestis: nadK (Q8ZH09; by sequence model)
- Yersinia pseudotuberculosis serotype I (strain IP32953): nadK (Q66DA9; by sequence model)
- Zymomonas mobilis subsp. mobilis (strain ATCC 31821 / ZM4 / CP4): nadK (Q5NMV7; by sequence model)

Literature: PMID:6290285, PMID:11488932, PMID:11594753, PMID:12897004, PMID:15182203, PMID:4290316, PMID:11006082, PMID:23212377, PMID:15855156, PMID:3025169, PMID:16192277

Enzyme classification: EC 2.7.1.23, NAD(+) kinase
Gene Ontology function: GO:0003951 NAD+ kinase activity
Cross-references: EcoCyc NAD-KIN-RXN; MetaCyc NAD-KIN-RXN; Reactome R-HSA-197198.5; Reactome R-HSA-8955030.3; KEGG R00104
Rhea entry RHEA:18629. (part 2 of 2)
